IGFBP3 (insulin-like growth factor binding protein 3)
Signalling relations curated in SPIKE. Organism: Homo sapiens.

Upstream: TP53 activates (+) IGFBP3 by transcription regulation. Automated transfer [Riley 2008, PMID 18431400]
Upstream: AR activates (+) IGFBP3 by transcription regulation [Peng 2006, PMID 16825320]
Interacts with: LTBP1 (IP) [PMID 16713569]; GTF3C1 (IP) [PMID 16169070]; POLA2 (IP) [PMID 16169070]